Taurolithocholic Acid
Rattus norvegicus, Comparative Toxicogenomics Database, MeSH D013658

Taurolithocholic Acid affects the localization of protein:
- Abcb11 (PMID 12865277)
- Abcc2 (PMID 31300867)

Taurolithocholic Acid results in increased phosphorylation of protein:
- Akt1 (PMID 31300867)

Taurolithocholic Acid results in increased activity of protein:
- Prkaca (PMID 31300867)

Interactions in context:
- Taurolithocholic Acid affects the localization of and affects the activity of ABCB11 protein (PMID 15763547)
- 3-chloroacetylindole inhibits the reaction [Taurolithocholic Acid results in decreased activity of ABCC2 protein] (PMID 31300867)
- [Colchicine co-treated with JTE 013] inhibits the reaction [Taurolithocholic Acid results in decreased activity of ABCC2 protein] (PMID 31300867)
- CYM-5520 inhibits the reaction [Taurolithocholic Acid results in decreased activity of ABCC2 protein] (PMID 31300867)
- Dideoxyadenosine inhibits the reaction [Taurolithocholic Acid affects the localization of ABCC2 protein] (PMID 31300867)
- Dideoxyadenosine inhibits the reaction [Taurolithocholic Acid results in decreased activity of ABCC2 protein] (PMID 31300867)
- JTE 013 inhibits the reaction [Taurolithocholic Acid affects the localization of ABCC2 protein] (PMID 31300867)
- JTE 013 inhibits the reaction [Taurolithocholic Acid results in decreased activity of ABCC2 protein] (PMID 31300867)
- JTE 013 inhibits the reaction [Taurolithocholic Acid results in decreased activity of and affects the localization of ABCC2 protein] (PMID 31300867)
- KT 5720 inhibits the reaction [Taurolithocholic Acid results in decreased activity of and affects the localization of ABCC2 protein] (PMID 31300867)
- N-(2-(4-bromocinnamylamino)ethyl)-5-isoquinolinesulfonamide inhibits the reaction [Taurolithocholic Acid results in decreased activity of ABCC2 protein] (PMID 31300867)
- RMI 12330A inhibits the reaction [Taurolithocholic Acid results in decreased activity of and affects the localization of ABCC2 protein] (PMID 31300867)
- S1PR2 protein affects the reaction [Taurolithocholic Acid results in decreased activity of ABCC2 protein] (PMID 31300867)
- Taurolithocholic Acid results in decreased activity of and affects the localization of ABCC2 protein (PMID 31300867)
- Wortmannin inhibits the reaction [Taurolithocholic Acid results in decreased activity of and affects the localization of ABCC2 protein] (PMID 31300867)
- JTE 013 inhibits the reaction [Taurolithocholic Acid results in increased phosphorylation of AKT1 protein] (PMID 31300867)
- KT 5720 inhibits the reaction [Taurolithocholic Acid results in increased phosphorylation of AKT1 protein] (PMID 31300867)
- RMI 12330A inhibits the reaction [Taurolithocholic Acid results in increased phosphorylation of AKT1 protein] (PMID 31300867)
- S1PR2 protein affects the reaction [Taurolithocholic Acid results in increased phosphorylation of AKT1 protein] (PMID 31300867)
- Wortmannin inhibits the reaction [Taurolithocholic Acid results in increased phosphorylation of AKT1 protein] (PMID 31300867)
- JTE 013 inhibits the reaction [Taurolithocholic Acid results in increased activity of PRKACA protein] (PMID 31300867)
- KT 5720 inhibits the reaction [Taurolithocholic Acid results in increased activity of PRKACA protein] (PMID 31300867)
- RMI 12330A inhibits the reaction [Taurolithocholic Acid results in increased activity of PRKACA protein] (PMID 31300867)

Effects on cell and tissue processes:
- Taurolithocholic Acid results in increased apoptotic process, in Hepatocytes (PMID 24742700)
- [Cholic Acid affects bile acid metabolic process] which results in decreased abundance of Taurolithocholic Acid, in Jejunum, Gastrointestinal Contents (PMID 35584729)
- [Isoniazid results in increased bile acid metabolic process] which results in increased abundance of Taurolithocholic Acid, in Liver (PMID 32673658)
- [Troglitazone results in decreased bile acid secretion] which results in increased abundance of Taurolithocholic Acid, in Serum (PMID 29146462)
- [Soot affects regulation of metabolic process] which results in decreased abundance of Taurolithocholic Acid, in Serum (PMID 31437482)
- [Indomethacin affects steroid metabolic process] which results in decreased abundance of Taurolithocholic Acid, in Liver (PMID 36868495)
